Curated chemical-gene interactions, Comparative Toxicogenomics Database
Organism: Homo sapiens

The compound results in decreased expression of mRNA:
- PLAT, PLAU (PMID 8635147)

The compound results in increased expression of mRNA:
- PPARG (PMID 20545756)
- SERPINE1 (PMID 8635147)

The compound results in increased activity of protein:
- PPARG (PMID 20545756)

Interactions in context:
- GNA15 protein results in increased susceptibility to the compound (PMID 15598656)
- [GNA15 protein results in increased susceptibility to the compound] which results in increased activity of OR55B4 protein (PMID 15598656)
- Egtazic Acid inhibits the reaction [GNAL protein results in increased susceptibility to the compound] (PMID 15598656)
- Egtazic Acid inhibits the reaction [[GNAL protein results in increased susceptibility to the compound] which results in increased activity of OR55B4 protein] (PMID 15598656)
- GNAL protein results in increased susceptibility to the compound (PMID 15598656)
- [GNAL protein results in increased susceptibility to the compound] which results in increased activity of OR55B4 protein (PMID 15598656)
- the compound results in decreased expression of and results in decreased secretion of PLAT protein (PMID 8635147)
- the compound results in decreased expression of and results in decreased secretion of PLAU protein (PMID 8635147)
- the compound results in increased expression of and results in increased secretion of SERPINE1 protein (PMID 8635147)

Effects on cell and tissue processes:
- the compound inhibits the reaction [[IFNB1 protein co-treated with Tamoxifen] results in increased apoptotic process], in Mammary Glands, Human, Cell Line, Tumor (PMID 10771088)
- Egtazic Acid inhibits the reaction [[[GNAL protein results in increased susceptibility to the compound] which results in increased activity of OR55B4 protein] which results in increased positive regulation of calcium ion import across plasma membrane], in HeLa Cells (PMID 15598656)
- [[GNA15 protein results in increased susceptibility to the compound] which results in increased activity of OR55B4 protein] which results in increased positive regulation of calcium ion import across plasma membrane, in HeLa Cells (PMID 15598656)
- [[GNAL protein results in increased susceptibility to the compound] which results in increased activity of OR55B4 protein] which results in increased positive regulation of calcium ion import across plasma membrane, in HeLa Cells (PMID 15598656)
- the compound results in increased positive regulation of release of sequestered calcium ion into cytosol, in HeLa Cells (PMID 15598656)
- [GNA15 protein results in increased susceptibility to the compound] which results in increased positive regulation of release of sequestered calcium ion into cytosol, in HeLa Cells (PMID 15598656)

Compound: azelaic acid (MeSH C010038)
